Isoliquiritigenin Ameliorates Ischemia-Induced Myocardial Injury via Modulating the Nrf2/HO-1 Pathway in Mice
Isoliquiritigenin Ameliorates Ischemia-Induced Myocardial Injury via Modulating the Nrf2/HO-1 Pathway in Mice. Deshan Yao, et al. Drug Des Devel Ther. 2022;16:1273-1287. PMC9064455, F8

Schematic representation of the role of ISL in response to AMI-induced oxidative stress and inflammation.

Candidate Homo sapiens genes, from OCR of the figure and alias matching: KEAP1, GABPA, NFE2L2, NFKB1, IKBKB, HMOX1, SOD1, SOD2, SOD3
